Glutathione Metabolism in Homo sapiens
Subsystem of Bordbar2011_TissueSpecific-Adipocyte_MetabolicNetwork (BioModels MODEL1111070000), a genome-scale metabolic model of Homo sapiens. It holds 1 reaction and 11 genes.

1. glutathione peridoxase (GTHP)
   2 Reduced glutathione + Hydrogen peroxide ⇌ Oxidized glutathione + 2 H2O  (cytoplasm)
   Genes: NM_000581.2 or NM_001039848.1 or NM_002085.3 or NM_002574.2 or NM_201397.1 or NM_002083.2 or NM_001039847.1 or NM_181738.1 or NM_181696.1 or NM_181697.1 or NM_005809.4

Genes: NM_000581.2, NM_001039848.1, NM_002085.3, NM_002574.2, NM_201397.1, NM_002083.2, NM_001039847.1, NM_181738.1, NM_181696.1, NM_181697.1, NM_005809.4